RHEA:81735: tetracosanoyl-CoA + 2 NADPH + 2 H(+) = tetracosan-1-ol + 2 NADP(+) + CoA

Left side:
- tetracosanoyl-CoA [tetracosanoyl-CoA(4−)]: CHEBI:65052; formula C45H78N7O17P3S, charge -4; SMILES CCCCCCCCCCCCCCCCCCCCCCCC(=O)SCCNC(=O)CCNC(=O)[C@H](O)C(C)(C)COP(=O)([O-])OP(=O)([O-])OC[C@H]1O[C@@H](n2cnc3c(N)ncnc32)[C@H](O)[C@@H]1OP(=O)([O-])[O-]
- 2 x NADPH [NADPH(4−)]: CHEBI:57783; formula C21H26N7O17P3, charge -4; SMILES NC(=O)C1=CN([C@@H]2O[C@H](COP(=O)([O-])OP(=O)([O-])OC[C@H]3O[C@@H](n4cnc5c(N)ncnc54)[C@H](OP(=O)([O-])[O-])[C@@H]3O)[C@@H](O)[C@H]2O)C=CC1
- 2 x H(+) [hydron]: CHEBI:15378; formula H, charge 1; SMILES [H+]
Right side:
- tetracosan-1-ol: CHEBI:77413; formula C24H50O, charge 0; SMILES CCCCCCCCCCCCCCCCCCCCCCCCO
- CoA [coenzyme A(4−)]: CHEBI:57287; formula C21H32N7O16P3S, charge -4; SMILES CC(C)(COP(=O)([O-])OP(=O)([O-])OC[C@H]1O[C@@H](n2cnc3c(N)ncnc32)[C@H](O)[C@@H]1OP(=O)([O-])[O-])[C@@H](O)C(=O)NCCC(=O)NCCS
- 2 x NADP(+) [NADP(3−)]: CHEBI:58349; formula C21H25N7O17P3, charge -3; SMILES NC(=O)c1ccc[n+]([C@@H]2O[C@H](COP(=O)([O-])OP(=O)([O-])OC[C@H]3O[C@@H](n4cnc5c(N)ncnc54)[C@H](OP(=O)([O-])[O-])[C@@H]3O)[C@@H](O)[C@H]2O)c1
Reaction SMILES (left to right): CCCCCCCCCCCCCCCCCCCCCCCC(=O)SCCNC(=O)CCNC(=O)[C@H](O)C(C)(C)COP(=O)([O-])OP(=O)([O-])OC[C@H]1O[C@@H](N2C=NC3=C2N=CN=C3N)[C@H](O)[C@@H]1OP(=O)([O-])[O-].NC(=O)C1=CN([C@@H]2O[C@H](COP(=O)([O-])OP(=O)([O-])OC[C@H]3O[C@@H](N4C=NC5=C4N=CN=C5N)[C@H](OP(=O)([O-])[O-])[C@@H]3O)[C@@H](O)[C@H]2O)C=CC1.NC(=O)C1=CN([C@@H]2O[C@H](COP(=O)([O-])OP(=O)([O-])OC[C@H]3O[C@@H](N4C=NC5=C4N=CN=C5N)[C@H](OP(=O)([O-])[O-])[C@@H]3O)[C@@H](O)[C@H]2O)C=CC1.[H+].[H+]>>CCCCCCCCCCCCCCCCCCCCCCCCO.NC(=O)C1=CC=C[N+]([C@@H]2O[C@H](COP(=O)([O-])OP(=O)([O-])OC[C@H]3O[C@@H](N4C=NC5=C4N=CN=C5N)[C@H](OP(=O)([O-])[O-])[C@@H]3O)[C@@H](O)[C@H]2O)=C1.NC(=O)C1=CC=C[N+]([C@@H]2O[C@H](COP(=O)([O-])OP(=O)([O-])OC[C@H]3O[C@@H](N4C=NC5=C4N=CN=C5N)[C@H](OP(=O)([O-])[O-])[C@@H]3O)[C@@H](O)[C@H]2O)=C1.CC(C)(COP(=O)([O-])OP(=O)([O-])OC[C@H]1O[C@@H](N2C=NC3=C2N=CN=C3N)[C@H](O)[C@@H]1OP(=O)([O-])[O-])[C@@H](O)C(=O)NCCC(=O)NCCS
Status: approved, chemically balanced.
Gene Ontology function: GO:0080019 alcohol-forming very long-chain fatty acyl-CoA reductase (NADP+) activity
Specific form of: a very long-chain fatty acyl-CoA + 2 NADPH + 2 H(+) = a very long-chain primary fatty alcohol + 2 NADP(+) + CoA (RHEA:81751)

Enzymes curated in Swiss-Prot (3 proteins, 3 organisms):
- Homo sapiens (Human): FAR2, Fatty acyl-CoA reductase 2 (Q96K12; physiological direction left-to-right; experimental; PMID:35238077)
- Bos taurus (Bovine): FAR2, Fatty acyl-CoA reductase 2 (Q0P5J1; physiological direction left-to-right; by similarity)
- Mus musculus (Mouse): Far2, Fatty acyl-CoA reductase 2 (Q7TNT2; physiological direction left-to-right; curator inference; PMID:35238077)

Literature: PMID:35238077
